St8sia3, ST8 alpha-N-acetyl-neuraminide alpha-2,8-sialyltransferase 3 (Rattus norvegicus)
============================================================

Lipid-related gene in the LIPID MAPS Proteome Database (LMP012524). Gene ID 25547. UniProt P97877.

Synonyms: Siat8c;
Alternate names: sia-alpha-2,3-Gal-beta-1,4-GlcNAc-R:alpha 2,8-sialyltransferase; GT3-synthase; sialyltransferase 8 C; Sialyltransferase 8 (GT3 alpha 28-sialyltransferase) C; Sialyltransferase 8 (GT3 alpha 2,8-sialyltransferase) C;
Map Location: 18q12.1
Summary: alpha2-8 sialyltransferase, a key enzyme for the synthesis of c-series gangliosides [RGD, Feb 2006]
GO function: sialyltransferase activity (IEA)
GO process: protein glycosylation (IEA)
GO component: integral component of Golgi membrane (IEA)
Domains: Glycosyl transferase, family 29; Sialyltransferase